Caption: A schematic of the mast cell-chymase-TGF- 1 pathway responsible for adverse myocardial remodeling in response to transverse aortic constriction (TAC). In response to TAC, mast cell activators are released from myocardial cells to activate cardiac mast cells. Upon activation, cardiac mast cells release chymase into the interstitium which then activates TGF-β1. Active TGF-β1 stimulates fibroblast and myofibroblast cells to synthesize and secrete collagen as well as promote cardiomyocyte hypertrophy. Estrogen and nedocromil prevent mast cell chymase release and chymostatin inhibits chymase activity. As a consequence they prevent the TAC-induced increase in TGF-β1 and the resulting adverse cardiac remodeling.
Paper: Estrogen Inhibits Mast Cell Chymase Release to Prevent Pressure Overload-Induced Adverse Cardiac Remodeling. Jianping Li, et al. Hypertension. ;65(2):328-334. PMC4289018, F6
Pathway figure: A schematic of the mast cell-chymase-TGF- 1 pathway responsible for adverse myocardial remodeling in response to transverse aortic constriction (TAC)
